RHEA:63024: (13Z)-docosenamide + H2O = (13Z)-docosenoate + NH4(+)

Left side:
- (13Z)-docosenamide [erucamide]: CHEBI:142245; formula C22H43NO, charge 0; SMILES CCCCCCCC/C=C\CCCCCCCCCCCC(N)=O
- H2O [water]: CHEBI:15377; formula H2O, charge 0; SMILES O
Right side:
- (13Z)-docosenoate [erucate]: CHEBI:32393; formula C22H41O2, charge -1; SMILES CCCCCCCC/C=C\CCCCCCCCCCCC(=O)[O-]
- NH4(+) [ammonium]: CHEBI:28938; formula H4N, charge 1; SMILES [NH4+]
Reaction SMILES (left to right): CCCCCCCC/C=C\CCCCCCCCCCCC(N)=O.[H]O[H]>>CCCCCCCC/C=C\CCCCCCCCCCCC(=O)[O-].[H][N+]([H])([H])[H]
Status: approved, chemically balanced.
Specific form of: a fatty acylamide + H2O = a fatty acid + NH4(+) (RHEA:63032)

Literature: PMID:11128635
